Curated chemical-gene interactions, Comparative Toxicogenomics Database
Organism: Homo sapiens

The compound binds to protein:
- SQSTM1 (PMID 30237564)

Interactions in context:
- Arsenic Trioxide inhibits the reaction [the compound binds to PML protein] (PMID 20378816)
- the compound promotes the reaction [PML protein binds to PML protein] (PMID 20378816)

Compound: p-aminophenylarsine oxide (MeSH C530734)
